# Bmp7
Organism: Mus musculus
Protein name: Bone morphogenetic protein 7

Receptors in cell-cell communication lists:
- Acvr1 (Activin receptor type-1): listed by Baccin 2020, Cain 2020, CellTalkDB, ConnectomeDB2025, Ding 2016, NicheNet v1, OmniPath ligrecextra, Skelly 2018, Yuzwa 2016; stimulation; Cytokine; secreted ligand; curators' verdict: correct; PMID 11044210, 11282024, 8006002, 9748228, 32897189, 33827919, 12297674, 31619522, 16189514, 18070108
- Bmpr2 (Bone morphogenetic protein receptor type-2): listed by Baccin 2020, Cain 2020, CellTalkDB, ConnectomeDB2025, Ding 2016, NicheNet v1, OmniPath ligrecextra, Skelly 2018, Yuzwa 2016; inferred from the human pair; stimulation; Cytokine; secreted ligand; curators' verdict: correct; PMID 11044210, 35643319, 7791754, 7644468, 18342887, 16446785, 23331499
- Acvr2a (Activin receptor type-2A): listed by Baccin 2020, Cain 2020, CellTalkDB, ConnectomeDB2025, NicheNet v1, OmniPath ligrecextra, Skelly 2018, Yuzwa 2016; stimulation; Cytokine; secreted ligand; curators' verdict: correct; PMID 7790373, 12667445, 19735544, 9748228, 18070108
- Acvr2b (Activin receptor type-2B): listed by Baccin 2020, Cain 2020, CellTalkDB, ConnectomeDB2025, NicheNet v1, OmniPath ligrecextra, Skelly 2018, Yuzwa 2016; stimulation; Cytokine; secreted ligand; curators' verdict: correct; PMID 20385559, 18621057, 19735544, 9748228, 16446785, 23331499
- Bmpr1a (Bone morphogenetic protein receptor type-1A): listed by Baccin 2020, Cain 2020, CellTalkDB, ConnectomeDB2025, NicheNet v1, OmniPath ligrecextra, Skelly 2018, Yuzwa 2016; inferred from the human pair; stimulation; Cytokine; secreted ligand; curators' verdict: correct; PMID 7750489, 8006002, 8605097, 7791754, 12297674, 16189514, 18070108
- Bmpr1b (Bone morphogenetic protein receptor type-1B): listed by Baccin 2020, Cain 2020, CellTalkDB, ConnectomeDB2025, NicheNet v1, OmniPath ligrecextra, Skelly 2018, Yuzwa 2016; inferred from the human pair; stimulation; Cytokine; ecm ligand; curators' verdict: not expressed; PMID 12364567, 8006002, 19735544, 8605097, 10631182, 15621726, 18070108
- Eng (Endoglin): listed by Baccin 2020, Cain 2020, ConnectomeDB2025, LIANA mouse consensus, NicheNet v1, OmniPath ligrecextra, Skelly 2018, Yuzwa 2016; inferred from the human pair; predicted; Cytokine; secreted ligand; curators' verdict: correct; PMID 9872992, 16189514
- Acvr1+Acvr2a: listed by CellChatDB v2, LIANA mouse consensus; BMP signalling; secreted signaling; KEGG: mmu04350; PMID 26893264
- Acvr1+Acvr2b: listed by CellChatDB v2, LIANA mouse consensus; BMP signalling; secreted signaling; KEGG: mmu04350; PMID 26893264
- Acvr1+Bmpr2: listed by CellChatDB v2, LIANA mouse consensus; BMP signalling; secreted signaling; KEGG: mmu04350; PMID 26893264
- Acvrl1 (Activin receptor type-1-like): listed by CellTalkDB, OmniPath ligrecextra; stimulation; PMID 15851468
- Bmpr1a+Bmpr2: listed by CellChatDB v2, LIANA mouse consensus; BMP signalling; secreted signaling; KEGG: mmu04350; PMID 26893264
- Bmpr1b+Bmpr2: listed by CellChatDB v2, LIANA mouse consensus; BMP signalling; secreted signaling; KEGG: mmu04350; PMID 26893264
- Actr2 (Actin-related protein 2): listed by LIANA mouse consensus
- Acvr1b (Activin receptor type-1B): listed by LIANA mouse consensus
- Acvr2a+Bmpr1a: listed by LIANA mouse consensus
- Acvr2a+Bmpr1b: listed by LIANA mouse consensus
- Acvr2b+Bmpr1a: listed by LIANA mouse consensus
- Acvr2b+Bmpr1b: listed by LIANA mouse consensus
- Bmpr1a+Acvr2a: listed by CellChatDB v2; BMP signalling; secreted signaling; KEGG: mmu04350; PMID 26893264
- Bmpr1a+Acvr2b: listed by CellChatDB v2; BMP signalling; secreted signaling; KEGG: mmu04350; PMID 26893264
- Bmpr1b+Acvr2a: listed by CellChatDB v2; BMP signalling; secreted signaling; KEGG: mmu04350; PMID 26893264
- Bmpr1b+Acvr2b: listed by CellChatDB v2; BMP signalling; secreted signaling; KEGG: mmu04350; PMID 26893264
- Hjv (Hemojuvelin): listed by ConnectomeDB2025; inferred from the human pair; PMID 23029472
- Ptprk (Receptor-type tyrosine-protein phosphatase kappa): listed by LIANA mouse consensus
- Rgma (Repulsive guidance molecule A): listed by ConnectomeDB2025; inferred from the human pair; PMID 23029472
- Rgmb (Repulsive guidance molecule B): listed by ConnectomeDB2025; inferred from the human pair; PMID 23029472
- Trim27 (Zinc finger protein RFP): listed by NicheNet v1; predicted